MNXR184245: L-allo-isoleucyltransferase

Reaction: CmaA-L-allo-isoleucine = CmaD-L-allo-isoleucine
Mass and charge balanced.
Compounds:
- CmaA-L-allo-isoleucine (MNXM1091422; seedM:cpd36640), C20H38N4O9PS*2, charge 1, SMILES [*][NH2+][C@@H](COP(=O)([O-])OCC(C)(C)[C@@H](O)C(=O)NCCC(=O)NCCSC(=O)[C@@H]([NH3+])[C@H](C)CC)C([*])=O
- CmaD-L-allo-isoleucine (MNXM1091435; seedM:cpd36769), C20H38N4O9PS*2, charge 1, SMILES [*][NH2+][C@@H](COP(=O)([O-])OCC(C)(C)[C@@H](O)C(=O)NCCC(=O)NCCSC(=O)[C@@H]([NH3+])[C@H](C)CC)C([*])=O
EC numbers: 2.3.2.28 (L-allo-isoleucyltransferase)

The same reaction in each source database:
- ModelSEED rxn41779: CmaA-L-allo-isoleucine = CmaD-L-allo-isoleucine
